Enzyme: Wnk1
Organism: Rattus norvegicus
Source: iPTMnet
Note: the organism is that of the substrates

Substrates (phosphorylation sites) (1):
- Wnk1 (WNK lysine deficient protein kinase 1): S378 (UniProt); S382 (UniProt); PMID 12374799
